SEPTIN5
Type: protein
Organism: Homo sapiens
Identifier: Q99719
Protein name: Septin-5

Curated causal relations that act on it:
- PRKN (E3 ubiquitin-protein ligase parkin) destabilizes SEPTIN5 by polyubiquitination.
  Evidence (PMID 14559152; in vitro): SEPT5_v2 is highly homologous to another septin, SEPT5, which was recently identified as a target for parkin-mediated ubiquitination. SEPT5_v2 binds to parkin at the amino terminus and in the ring finger domains.Parkin ubiquitinates SEPT5_v2 in vitro, and both SEPT5_v1 and SEPT5_v2 accumulate in brains of patients with ARJP, suggesting that parkin is essential for the normal metabolism of these proteins.
- PRKN (E3 ubiquitin-protein ligase parkin) down-regulates the quantity of SEPTIN5 by ubiquitination.
  Evidence (PMID 11078524; Homo sapiens): Furthermore, Parkin ubiquitinates and promotes the degradation of CDCrel-1. Parkin functions as an E2-dependent ubiquitin- protein ligase and promotes the degradation of the synaptic vesicle-associated protein, CDCrel-1.